DTWD1
Organism: Homo sapiens
Identifier: Q8N5C7
Protein name: tRNA-uridine aminocarboxypropyltransferase 1

Regulation collected from pathway and interaction resources:
- AR (Androgen receptor) regulates transcription of DTWD1 [HTRIdb; PMID 20610535]
- TP73 (Tumor protein p73) regulates transcription of DTWD1 [HTRIdb; PMID 21245298]

Intercellular roles and location: intracellular